MNXR96026: R group artificial flux

Reaction: 2 (6Z,9Z,12Z,15Z,18Z)-tetracosapentaenoyl-CoA [side 1] + 6 FADH2 [side 2] + CoA [side 2] + 4 NADPH [side 2] = 6 FAD [side 2] + 3 R group 5 Coenzyme A [side 1] + 4 NADP(+) [side 2]
Not balanced or not checked. Transport between compartments.
Compounds:
- (6Z,9Z,12Z,15Z,18Z)-tetracosapentaenoyl-CoA (MNXM1103884; chebi:74084), C45H68N7O17P3S, charge -4, SMILES CCCCC/C=C\C/C=C\C/C=C\C/C=C\C/C=C\CCCCC(=O)SCCNC(=O)CCNC(=O)[C@H](O)C(C)(C)COP(=O)([O-])OP(=O)([O-])OC[C@H]1O[C@@H](N2C=NC3=C2N=CN=C3N)[C@H](O)[C@@H]1OP(=O)([O-])[O-]
- FADH2 (MNXM1105762; chebi:58307), C27H33N9O15P2, charge -2, SMILES CC1=CC2=C(C=C1C)N(C[C@H](O)[C@H](O)[C@H](O)COP(=O)([O-])OP(=O)([O-])OC[C@H]1O[C@@H](N3C=NC4=C3N=CN=C4N)[C@H](O)[C@@H]1O)C1=C(N2)C(=O)NC(=O)N1
- CoA (MNXM727276; chebi:57287), C21H32N7O16P3S, charge -4, SMILES CC(C)(COP(=O)([O-])OP(=O)([O-])OC[C@H]1O[C@@H](N2C=NC3=C2N=CN=C3N)[C@H](O)[C@@H]1OP(=O)([O-])[O-])[C@@H](O)C(=O)NCCC(=O)NCCS
- NADPH (MNXM738702; chebi:57783), C21H26N7O17P3, charge -4, SMILES NC(=O)C1=CN([C@@H]2O[C@H](COP(=O)([O-])OP(=O)([O-])OC[C@H]3O[C@@H](N4C=NC5=C4N=CN=C5N)[C@H](OP(=O)([O-])[O-])[C@@H]3O)[C@@H](O)[C@H]2O)C=CC1
- FAD (MNXM1364149; chebi:57692), C27H33N9O15P2, charge 0, SMILES CC1=CC2=C(C=C1C)N(C[C@H](O)[C@H](O)[C@H](O)COP(=O)(O)OP(=O)(O)OC[C@H]1O[C@@H](N3C=NC4=C3N=CN=C4N)[C@H](O)[C@@H]1O)C1=NC(=O)NC(=O)C1=N2
- R group 5 Coenzyme A (MNXM162709; biggM:R5coa_cho)
- NADP(+) (MNXM5; chebi:58349), C21H25N7O17P3, charge -3, SMILES NC(=O)C1=CC=C[N+]([C@@H]2O[C@H](COP(=O)([O-])OP(=O)([O-])OC[C@H]3O[C@@H](N4C=NC5=C4N=CN=C5N)[C@H](OP(=O)([O-])[O-])[C@@H]3O)[C@@H](O)[C@H]2O)=C1

The same reaction in each source database:
- BiGG ARTFR54_cho (R group artificial flux): 3 Flavin adenine dinucleotide oxidized [mitochondrion] + 2 Nicotinamide adenine dinucleotide phosphate [mitochondrion] + 1.5 R group 5 Coenzyme A [cytosol] = 0.5 Coenzyme A [mitochondrion] + 3 Flavin adenine dinucleotide reduced [mitochondrion] + 2 H+ [mitochondrion] + 2 Nicotinamide adenine dinucleotide phosphate - reduced [mitochondrion] + Tetracosapentaenoyl coenzyme A, n-6 [cytosol]
